taurine degradation I

Source: MetaCyc pathway diagram

Processes:
1. taurine + pyruvate <=> sulfoacetaldehyde + ala
   catalysed by: Tpa

Identifier: PWY-1263
